Lornoxicam (JP18/USAN/INN)
KEGG drug D01866
Also called: Lorcam (TN)

Properties
  Formula: C13H10ClN3O4S2
  Exact mass: 370.9801
  Mol weight: 371.82

Efficacy
  Analgesic, Anti-inflammatory, COX-2 inhibitor

Targets
  PTGS2 (COX2)
  PTGS1 (COX1)

Pathways of the targets
  Arachidonic acid metabolism (hsa00590)

Metabolism
  Enzyme: CYP2C9

Class
  Anti-inflammatory
  DG01504  Nonsteroidal anti-inflammatory drug (NSAID)
  DG01910  Anti-inflammatory drug, oxicams
  DG01922  Selective COX2 inhibitor
  Metabolizing enzyme substrate
  DG01642  CYP2C9 substrate

Classification
  Anatomical Therapeutic Chemical (ATC) classification > M MUSCULO-SKELETAL SYSTEM > M01 ANTIINFLAMMATORY AND ANTIRHEUMATIC PRODUCTS > M01A ANTIINFLAMMATORY AND ANTIRHEUMATIC PRODUCTS, NON-STEROIDS > M01AC Oxicams > M01AC05 Lornoxicam
  Therapeutic category of drugs in Japan > 1  Agents affecting nervous system and sensory organs > 11  Agents affecting central nervous system > 114  Antipyretics and analgesics, anti-inflammatory agents > 1149  Others
  Drug groups > Anti-inflammatory > DG01504  Nonsteroidal anti-inflammatory drug (NSAID) > DG01910  Anti-inflammatory drug, oxicams
  Drug groups > Anti-inflammatory > DG01504  Nonsteroidal anti-inflammatory drug (NSAID) > DG01922  Selective COX2 inhibitor
  Drug groups > Metabolizing enzyme substrate > DG01642  CYP2C9 substrate
  Drug classes > Anti-inflammatory > DG01504  Nonsteroidal anti-inflammatory drug (NSAID)
  Target-based classification of drugs > Enzymes > Oxidoreductases (EC1) > Prostaglandin synthase > PTGS1 (COX1)
  Target-based classification of drugs > Enzymes > Oxidoreductases (EC1) > Prostaglandin synthase > PTGS2 (COX2)
  Drugs listed in the Japanese Pharmacopoeia > Chemicals
  New drug approvals in Japan [br08318.html] > Drugs with new active ingredients
  Drug metabolizing enzymes and transporters [br08309.html] > Drug metabolizing enzymes

Comment
  Oxicams
  Therapeutic category: 1149
  ATC code: M01AC05
  Product: D01866<JP>

Cross-references
  CAS: 70374-39-9
  PubChem: 7848928
  ChEBI: 31783
  LigandBox: D01866
  NIKKAJI: J248.069G
